Organism: Homo sapiens
Source: PhosphoSitePlus regulatory sites

Modified sites with a known effect (5):
- Y114 phosphorylation: FTSIGEDyDERVLPS | domain Band_7 | function: O-GlcNAc glycosylation; molecular association, regulation; phosphorylation | process: cell differentiation, induced; transcription, altered | protein binding: SHP-1 (induced) | note: regulation of MAPK/ERK and PI3K/AKT signaling during adipogenesis, regulates phosphorylation of ERK, AKT and CREB; attenuates phosphorylation of Akt T308 and S473 | PMID 19238206; 19497338; 22124450
- S121 O-GlcNAc: YDERVLPsITTEILK | domain Band_7 | function: phosphorylation | PMID 19238206
- T258 phosphorylation: LSRSRNItYLPAGQS | function: protein stabilization; molecular association, regulation; intracellular localization; phosphorylation | process: carcinogenesis, induced; cell growth, induced; cell motility, induced; apoptosis, inhibited; transcription, inhibited; signaling pathway regulation | protein binding: ER-alpha (disrupted); RAF1 (induced) | other binding: DNA (disrupted) | note: induces ERK phosphorylation and modulates Ras phosphorylation; dephosphorylation induces binding to Axin1 promoter thus inhibiting Wnt/beta-catenin signaling through degradation of beta-catenin; PIP3 induced migration/invasion, colonization/ metastasis ; mitochondrial localization | PMID 22410782; 25575814; 25719244; 32665357
- T258 O-GlcNAc: LSRSRNItYLPAGQS | function: phosphorylation | PMID 19238206
- Y259 phosphorylation: SRSRNITyLPAGQSV | function: O-GlcNAc glycosylation; protein stabilization; molecular association, regulation; intracellular localization; phosphorylation | process: carcinogenesis, induced; cell motility, induced; transcription, induced; signaling pathway regulation | protein binding: NOTCH3 (induced); RAF1 (induced) | note: induces phosphorylation at T258, NOTCH3 stabilization, PBX1 and ABCG2 transcription, induces NOTCH3/PBX1 and B-catenin/ABCG2 signaling pathway; induces ERK phosphorylation and modulates Ras phosphorylation; PIP3 induced migration/invasion, colonization/ metastasis | PMID 19238206; 22410782; 25575814; 32169072

Protein: PHB1 (prohibitin 1)
Protein type: Apoptosis; Cell cycle regulation; Chaperone; Mitochondrial; Motility/polarity/chemotaxis; Nuclear receptor co-regulator; Oncoprotein; Transcription, coactivator/corepressor
UniProt: P35232
